Organism: Scheffersomyces stipitis (strain ATCC 58785 / CBS 6054 / NBRC 10063 / NRRL Y-11545) (Yeast) (Pichia stipitis)

Sub-pathway: 3,4-dihydroxybenzoate from 3-dehydroquinate
Step 1 of 2: Catabolic 3-dehydroquinase, gene DQD1, UniProt A3LYE4, EC 4.2.1.10
  3-dehydroquinate = 3-dehydroshikimate + H2O [RHEA:21096]
  Evidence for the pathway: by sequence model

Pathway: 3,4-dihydroxybenzoate biosynthesis (aromatic compound metabolism) in Scheffersomyces stipitis (strain ATCC 58785 / CBS 6054 / NBRC 10063 / NRRL Y-11545) (Yeast) (Pichia stipitis).
